9-deaza-9-(3-thienylmethyl)guanine
Macaca fascicularis, Comparative Toxicogenomics Database, MeSH C076778

9-deaza-9-(3-thienylmethyl)guanine results in decreased activity of protein:
- PNP (PMID 7660883)
